BCOR (PRC1-like complex (BCL6 corepressor-containing))
Signalling relations curated in SPIKE. Organism: Homo sapiens.
one of the Polycomb repressive complex 1 (PRC1) family member, besides the firdt identified complex

Molecular cell Biology voLuMe 10:697 2009 |

Complex with members: RING1, RNF2, KDM2B, PCGF1, BCOR
Downstream: BCOR regulates (effect not stated) H2A by ubiquitination, acting on H2AZ1 [Olsen 2010, PMID 20068231]